Rpl34 (MGI:MGI:1915686)
Organism: Mus musculus
Type: Gene Ontology causal activity model

Other statements:
- Rpl34 (located in mitochondrion) [PMID 18614015]